1,5-dihydroxyisoquinoline
organism not stated, Comparative Toxicogenomics Database, MeSH C095653

1,5-dihydroxyisoquinoline results in decreased activity of protein:
- PARP1 (PMID 12824290)
